(2R)-homocitrate = cis-homoaconitate + H2O
Rhea reaction RHEA:26101

Left side:
- (2R)-homocitrate [(2R)-homocitrate(3−)]: CHEBI:58884; formula C7H7O7, charge -3; SMILES O=C([O-])CC[C@@](O)(CC(=O)[O-])C(=O)[O-]
Right side:
- cis-homoaconitate [but-1-ene-1,2,4-tricarboxylate]: CHEBI:58174; formula C7H5O6, charge -3; SMILES O=C([O-])/C=C(/CCC(=O)[O-])C(=O)[O-]
- H2O [water]: CHEBI:15377; formula H2O, charge 0; SMILES O
Reaction SMILES (left to right): O=C([O-])CC[C@@](O)(CC(=O)[O-])C(=O)[O-]>>O=C([O-])/C=C(/CCC(=O)[O-])C(=O)[O-].[H]O[H]
Status: approved, chemically balanced.
Cross-references: MetaCyc RXN3O-1983; KEGG R03444
Comment: RHEA:26101 part of RHEA:32303

Enzymes curated in Swiss-Prot (13 proteins, 8 organisms):
- Aspergillus fumigatus (strain ATCC MYA-4609 / CBS 101355 / FGSC A1100 / Af293) (Neosartorya fumigata): acoA, Aconitate hydratase, mitochondrial (Q4WLN1; experimental; PMID:23106124)
- Aspergillus nidulans (strain FGSC A4 / ATCC 38163 / CBS 112.46 / NRRL 194 / M139) (Emericella nidulans): acoA, Aconitate hydratase, mitochondrial (C8VG90; experimental; PMID:23106124)
- Methanocaldococcus jannaschii (strain ATCC 43067 / DSM 2661 / JAL-1 / JCM 10045 / NBRC 100440) (Methanococcus jannaschii): hacA, Methanogen homoaconitase large subunit (Q58409; physiological direction left-to-right; experimental; PMID:18765671); hacB, Methanogen homoaconitase small subunit (Q58667; physiological direction left-to-right; experimental; PMID:18765671)
- Methanosarcina acetivorans (strain ATCC 35395 / DSM 2834 / JCM 12185 / C2A): hacB1, Methanogen homoaconitase small subunit 1 (Q8TJM9; physiological direction left-to-right; by similarity); hacA, Probable methanogen homoaconitase large subunit (Q8TLF1; physiological direction left-to-right; by similarity); hacB2, Methanogen homoaconitase small subunit 2 (Q8TRF7; physiological direction left-to-right; by similarity)
- Methanosarcina mazei (strain ATCC BAA-159 / DSM 3647 / Goe1 / Go1 / JCM 11833 / OCM 88) (Methanosarcina frisia): hacB, Methanogen homoaconitase small subunit (Q8PZ49; physiological direction left-to-right; by similarity); hacA, Probable methanogen homoaconitase large subunit (Q8PZT3; physiological direction left-to-right; by similarity)
- Methanothermobacter thermautotrophicus (strain ATCC 29096 / DSM 1053 / JCM 10044 / NBRC 100330 / Delta H) (Methanobacterium thermoautotrophicum): hacB, Methanogen homoaconitase small subunit (O26917; physiological direction left-to-right; by similarity); hacA, Probable methanogen homoaconitase large subunit (O27668; physiological direction left-to-right; by similarity)
- Saccharomyces cerevisiae (strain ATCC 204508 / S288c) (Baker's yeast): ACO2, Homocitrate dehydratase, mitochondrial (P39533)
- Schizosaccharomyces pombe (strain 972 / ATCC 24843) (Fission yeast): aco2, Aconitase-ribosomal protein bL21m fusion protein (Q9P7D4)

Literature: PMID:18765671
